dipeptide transport system ATP-binding protein
KEGG ortholog K12372
Symbol: dppF

Pathways:
ABC transporters (map02010)

Functional classification:
KEGG Orthology (KO) > Brite Hierarchies > Protein families: signaling and cellular processes > Transporters
Transporters > ABC transporters, prokaryotic type > Peptide and nickel transporters > Dipeptide transporter

Genes in model organisms:
Escherichia coli K-12 MG1655: dppF
Pseudomonas aeruginosa PAO1: PA4506

Cross-references:
COG: COG1124
TC: 3.A.1.5

References:
Letoffe S et al. The housekeeping dipeptide permease is the Escherichia coli heme transporter and functions with two optional peptide binding proteins. Proc Natl Acad Sci U S A 103:12891-6 (2006) doi:10.1073/pnas.0605440103
Monnet V. Bacterial oligopeptide-binding proteins. Cell Mol Life Sci 60:2100-14 (2003) doi:10.1007/s00018-003-3054-3
